MNXR204827: reaction in the MetaNetX namespace

Reaction: Leb glycolipid (MNXM1563970) [side 1] = Leb glycolipid (MNXM1563970) [side 2]
Mass and charge balanced. Transport between compartments.
Compounds:
- Leb glycolipid (MNXM1563970; vmhM:fucfucgalacglcgalgluside_hs), C57H99N2O31*, charge 0, SMILES [*]C(=O)N[C@@H](CO[C@@H]1O[C@H](CO)[C@@H](O[C@@H]2O[C@H](CO)[C@H](O)[C@H](O[C@@H]3O[C@H](CO)[C@@H](O[C@@H]4O[C@@H](C)[C@@H](O)[C@@H](O)[C@@H]4O)[C@H](O[C@@H]4O[C@H](CO)[C@H](O)[C@H](O)[C@H]4O[C@@H]4O[C@@H](C)[C@@H](O)[C@@H](O)[C@@H]4O)[C@H]3NC(C)=O)[C@H]2O)[C@H](O)[C@H]1O)[C@H](O)/C=C/CCCCCCCCCCCCC

The same reaction in each source database:
- VMH FUCFUCGALACGLCGALGLUSIDEte: Leb glycolipid [extracellular] => Leb glycolipid [cytosol]
- VMH FUCFUCGALACGLCGALGLUSIDEtg: Leb glycolipid [Golgi] => Leb glycolipid [cytosol]
